mangostin
Aphis gossypii, Comparative Toxicogenomics Database, MeSH C021053

Mangostin binds to protein:
- GSTS1, GSTS2 (PMID 25512683)
